Organism: Homo sapiens
EC: 2.8.3.5
Copies in the complex: 2

Reactions catalysed:
Acetoacetic acid + Succinyl-CoA <=> Succinic acid + Acetoacetyl-CoA

Function:
Key enzyme for ketone body catabolism. Transfers the CoA moiety from succinate to acetoacetate. Formation of the enzyme-CoA intermediate proceeds via an unstable anhydride species formed between the carboxylate groups of the enzyme and substrate.

Enzyme or complex: 3-oxoacid CoA-transferase 1 (Succinyl-CoA:3-ketoacid coenzyme A transferase 1, mitochondrial, OXCT1, UniProt P55809)